A KEGG ortholog group

Pathways:
- Bacterial secretion system (map03070)

Modules:
- Xanthomonas spp. pathogenicity signature, T3SS and effectors (M00660)

Functional classification:
- KEGG Orthology (KO) > Brite Hierarchies > Protein families: signaling and cellular processes > Secretion system
- Secretion system > Type III secretion system > Type III secretion core apparatus

Name of this ortholog: type III secretion protein L
KEGG ortholog K03223
Symbol: yscL, sctL

Genes in model organisms:
- Pseudomonas aeruginosa PAO1: pscL

Cross-references:
- COG: COG1317
- TC: 3.A.6.1 3.A.6.3

References:
- Michiels T et al. Analysis of virC, an operon involved in the secretion of Yop proteins by Yersinia enterocolitica. J Bacteriol 173:4994-5009 (1991) PMID:1860816
